Hierarchy: Anatomical Therapeutic Chemical (ATC) Classification (part 1 of 15)
KEGG BRITE hierarchy br08303

## A ALIMENTARY TRACT AND METABOLISM
A01 STOMATOLOGICAL PREPARATIONS
  A01A STOMATOLOGICAL PREPARATIONS
    A01AA Caries prophylactic agents
      A01AA01 Sodium fluoride
        D00943 Sodium fluoride (JAN/USP)
      A01AA02 Sodium monofluorophosphate
        D05864 Sodium monofluorophosphate (USP)
      A01AA03 Olaflur
        D05241 Olaflur (USAN/INN)
      A01AA04 Stannous fluoride
        D05919 Stannous fluoride (USP)
      A01AA30 Combinations
      A01AA51 Sodium fluoride, combinations
        D08736 Sodium fluoride and phosphoric acid
    A01AB Antiinfectives and antiseptics for local oral treatment
      A01AB02 Hydrogen peroxide
        D00008 Hydrogen peroxide (USP)
      A01AB03 Chlorhexidine [DG:DG00001]
        D07668 Chlorhexidine (INN)
        D00858 Chlorhexidine gluconate (JP19/USP)
        D01345 Chlorhexidine hydrochloride (JP19/USP)
        D03463 Chlorhexidine phosphanilate (USAN)
        D07669 Chlorhexidine acetate (USP)
      A01AB04 Amphotericin B
        D00203 Amphotericin B (JP19/USP/INN)
      A01AB05 Polynoxylin
        D07067 Polynoxylin (INN)
      A01AB06 Domiphen
        D01588 Domiphen bromide (JAN/USAN/INN)
      A01AB07 Oxyquinoline [DG:DG00002]
        D05321 Oxyquinoline (USAN)
        D02414 Oxyquinoline sulfate (NF)
      A01AB08 Neomycin [DG:DG00003]
        D08260 Neomycin (INN)
        D01618 Neomycin sulfate (USP)
        D05141 Neomycin palmitate (USAN)
        D05142 Neomycin undecylenate (USAN)
      A01AB09 Miconazole [DG:DG00004]
        D00416 Miconazole (JP19/USP/INN)
        D00882 Miconazole nitrate (JP19/USP)
      A01AB10 Natamycin
        D00884 Natamycin (USP/INN)
      A01AB11 Various
      A01AB12 Hexetidine
        D07068 Hexetidine (INN)
      A01AB13 Tetracycline [DG:DG00005]
        D00201 Tetracycline (JAN/USP/INN)
        D02122 Tetracycline hydrochloride (JP19/USP)
        D06098 Tetracycline metaphosphate (JAN)
      A01AB14 Benzoxonium chloride
        D07069 Benzoxonium chloride (INN)
      A01AB15 Tibezonium iodide
        D02712 Tibezonium iodide (INN)
      A01AB16 Mepartricin
        D04921 Mepartricin (USAN/INN)
      A01AB17 Metronidazole [DG:DG00006]
        D00409 Metronidazole (JP19/USP/INN)
        D05016 Metronidazole hydrochloride (USAN)
        D05017 Metronidazole phosphate (USAN)
        D08214 Metronidazole benzoate (USP)
      A01AB18 Clotrimazole
        D00282 Clotrimazole (JP19/USP/INN)
      A01AB19 Sodium perborate
        D07066 Sodium perborate monohydrate (USAN)
      A01AB21 Chlortetracycline [DG:DG00007]
        D07689 Chlortetracycline (INN)
        D02255 Chlortetracycline hydrochloride (JAN/USP)
        D03477 Chlortetracycline bisulfate (USP)
      A01AB22 Doxycycline [DG:DG00008]
        D07876 Doxycycline (INN)
        D00307 Doxycycline (USP)
        D02129 Doxycycline hyclate (USP)
        D03903 Doxycycline calcium (USP)
        D03904 Doxycycline fosfatex (USAN)
        D07877 Doxycycline hydrochloride
      A01AB23 Minocycline [DG:DG00009]
        D05045 Minocycline (USAN/INN)
        D00850 Minocycline hydrochloride (JP19/USP)
      A01AB24 Octenidine [DG:DG01888]
        D08289 Octenidine (INN)
        D05222 Octenidine hydrochloride (USAN)
        D05223 Octenidine saccharin (USAN)
      A01AB25 Oxytetracycline [DG:DG00397]
        C06624 Oxytetracycline
        D00205 Oxytetracycline (JAN/USP/INN)
        D01596 Oxytetracycline hydrochloride (JP19/USP)
        D05322 Oxytetracycline calcium (USP)
      A01AB53 Chlorhexidine and cetylpyridinium
    A01AC Corticosteroids for local oral treatment
      A01AC01 Triamcinolone [DG:DG00010]
        D00385 Triamcinolone (JP19/USP/INN)
        D00983 Triamcinolone acetonide (JP19/USP)
        D00984 Triamcinolone diacetate (JAN/USP)
        D00985 Triamcinolone hexacetonide (USP/INN)
        D06216 Triamcinolone acetonide sodium phosphate (USAN)
      A01AC02 Dexamethasone [DG:DG00011]
        D00292 Dexamethasone (JP19/USP/INN)
        D00975 Dexamethasone sodium phosphate (JAN/USP)
        D01510 Dexamethasone metasulfobenzoate sodium (JAN)
        D01615 Dexamethasone palmitate (JAN)
        D01632 Dexamethasone dipropionate (USAN)
        D01948 Dexamethasone valerate (JAN)
        D02174 Dexamethasone acetate (JAN/USP)
        D02591 Dexamethasone acefurate (USAN/INN)
        D02592 Dexamethasone beloxil (USAN)
        D07073 Dexamethasone cipecilate (JAN/INN)
        D07796 Dexamethasone 21-acetate
        D07797 Dexamethasone isonicotinate
        D07798 Dexamethasone sodium hemisulfate
        D07799 Dexamethasone 21-tebutate
        D07800 Dexamethasone 21-valerate
        D07801 Dexamethasone phenylpropionate
        D07802 Dexamethasone phosphate
      A01AC03 Hydrocortisone [DG:DG00012]
        D00088 Hydrocortisone (JP19/USP/INN)
        D00165 Hydrocortisone acetate (JP19/USP)
        D00976 Hydrocortisone cypionate
        D00977 Hydrocortisone sodium phosphate (JP19/USP)
        D00978 Hydrocortisone sodium succinate (JP19/USP)
        D01442 Hydrocortisone succinate (JP19)
        D01619 Hydrocortisone butyrate (JP19/USP)
        D01886 Hydrocortisone probutate (USAN)
        D02288 Hydrocortisone valerate (USP)
        D04467 Hydrocortisone hemisuccinate (USP)
        D06876 Hydrocortisone aceponate (INN)
        D09796 Hydrocortisone caproate (JAN)
      A01AC04 Prednisolone [DG:DG00093]
        D00472 Prednisolone (JP19/USP/INN)
        D00980 Prednisolone acetate (JP19/USP/INN)
        D00981 Prednisolone sodium phosphate (JP19/USP)
        D00982 Prednisolone tebutate (JAN/USP)
        D01239 Prednisolone sodium succinate (JP19/USP)
        D01998 Prednisolone farnesylate (JAN)
        D02156 Prednisolone hemisuccinate (USP)
        D03301 Prednisolone valerate acetate (JAN)
        D08412 Prednisolone pivalate
        D08413 Prednisolone sodium metazoate (USAN)
        D08414 Prednisolone 21-(sodium tetrahydrophthalate)
        D08415 Prednisolone steaglate (BAN)
      A01AC54 Prednisolone, combinations
    A01AD Other agents for local oral treatment
      A01AD01 Epinephrine [DG:DG00013]
        D00095 Epinephrine (USP/INN)
        D00996 Epinephrine hydrochloride (JAN)
        D02149 Epinephrine bitartrate (USP)
      A01AD02 Benzydamine [DG:DG00014]
        D07516 Benzydamine (INN)
        D01410 Benzydamine hydrochloride (JAN/USAN)
        D07517 Benzydamine salicylate
      A01AD05 Acetylsalicylic acid [DG:DG00015]
        D00109 Aspirin (JP19/USP)
        D05181 Aspirin aluminum (JP19)
        D07579 Aspirin calcium salt
        D07580 Aspirin DL-lysine (JAN)
        D07581 Aspirin magnesium salt
        D07582 Aspirin sodium
        D12595 Aspirin trelamine (USAN)
        D12596 Aspirin trelamine hydrochloride (USAN)
      A01AD06 Adrenalone [DG:DG00016]
        D02774 Adrenalone (USAN/INN)
        D07560 Adrenalone hydrochloride
      A01AD07 Amlexanox
        D01828 Amlexanox (JAN/USAN/INN)
      A01AD08 Becaplermin
        D03065 Becaplermin (USAN/INN)
      A01AD11 Various
A02 DRUGS FOR ACID RELATED DISORDERS
  A02A ANTACIDS
    A02AA Magnesium compounds
      A02AA01 Magnesium carbonate
        D01446 Magnesium carbonate (JP19/USP)
      A02AA02 Magnesium oxide
        D01167 Magnesium oxide (JP19/USP)
      A02AA03 Magnesium peroxide
        C17732 Magnesium peroxide
      A02AA04 Magnesium hydroxide
        D00731 Magnesium hydroxide (JAN/USP)
      A02AA05 Magnesium silicate [DG:DG01996]
        D03271 Magnesium trisilicate (USP)
        D04839 Magnesium silicate (JP19/NF)
      A02AA10 Combinations
    A02AB Aluminium compounds
      A02AB01 Aluminium hydroxide
        D02416 Aluminum hydroxide (USP)
      A02AB02 Algeldrate
        D02807 Algeldrate (USAN/INN)
      A02AB03 Aluminium phosphate
        D02862 Aluminum phosphate (USP)
      A02AB04 Dihydroxialumini sodium carbonate
        D03827 Dihydroxyaluminum sodium carbonate (USP)
      A02AB05 Aluminium acetoacetate
        C17688 Aluminum acetoacetate
      A02AB06 Aloglutamol
      A02AB07 Aluminium glycinate
        D02012 Dihydroxyaluminum aminoacetate (JAN/USP)
      A02AB10 Combinations
    A02AC Calcium compounds
      A02AC01 Calcium carbonate
        D00932 Calcium carbonate (USP)
      A02AC02 Calcium silicate
        D03309 Calcium silicate (NF)
      A02AC10 Combinations
    A02AD Combinations and complexes of aluminium, calcium and magnesium compounds
      A02AD01 Ordinary salt combinations
      A02AD02 Magaldrate
        D04832 Magaldrate (USP/INN)
      A02AD03 Almagate
        D02821 Almagate (USAN/INN)
      A02AD04 Hydrotalcite
        D03238 Hydrotalcite (JAN/INN)
      A02AD05 Almasilate
        D07419 Almasilate (INN)
    A02AF Antacids with antiflatulents
      A02AF01 Magaldrate and antiflatulents
      A02AF02 Ordinary salt combinations and antiflatulents
    A02AG Antacids with antispasmodics
    A02AH Antacids with sodium bicarbonate
    A02AX Antacids, other combinations
  A02B DRUGS FOR PEPTIC ULCER AND GASTRO-OESOPHAGEAL REFLUX DISEASE (GORD)
    A02BA H2-receptor antagonists [DG:DG01481]
      A02BA01 Cimetidine [DG:DG00017]
        D00295 Cimetidine (JP19/USP/INN)
        D03503 Cimetidine hydrochloride (USP)
      A02BA02 Ranitidine [DG:DG00018]
        D00422 Ranitidine (USAN/INN)
        D00673 Ranitidine hydrochloride (JP19/USP)
      A02BA03 Famotidine
        D00318 Famotidine (JP19/USP/INN)
      A02BA04 Nizatidine
        D00440 Nizatidine (JP19/USP/INN)
      A02BA05 Niperotidine
        D07072 Niperotidine (INN)
      A02BA06 Roxatidine [DG:DG00019]
        D08494 Roxatidine (INN)
        D01467 Roxatidine acetate hydrochloride (JP19/USAN)
        D08495 Roxatidine acetate (BAN)
      A02BA07 Ranitidine bismuth citrate
        D05699 Ranitidine bismuth citrate (USAN)
      A02BA08 Lafutidine
        D01131 Lafutidine (JP19/INN)
      A02BA51 Cimetidine, combinations
      A02BA53 Famotidine, combinations
        D10259 Famotidine, calcium carbonate and magnesium hydroxide
    A02BB Prostaglandins
      A02BB01 Misoprostol
        D00419 Misoprostol (JAN/USP/INN)
      A02BB02 Enprostil
        D01891 Enprostil (JAN/USAN/INN)
    A02BC Proton pump inhibitors [DG:DG01646]
      A02BC01 Omeprazole [DG:DG00020]
        D00455 Omeprazole (JP19/USP/INN)
        D01207 Omeprazole sodium (USAN)
        D05261 Omeprazole sodium injection (JAN)
        D05259 Omeprazole magnesium (USP)
      A02BC02 Pantoprazole [DG:DG00021]
        D05353 Pantoprazole (USAN/INN)
        D02593 Pantoprazole sodium (USP)
      A02BC03 Lansoprazole
        D00355 Lansoprazole (JP19/USP/INN)
      A02BC04 Rabeprazole [DG:DG00022]
        D08463 Rabeprazole (INN)
        D00724 Rabeprazole sodium (JP19/USP)
      A02BC05 Esomeprazole [DG:DG00023]
        D07917 Esomeprazole (INN)
        D01984 Esomeprazole magnesium (USP)
        D04056 Esomeprazole sodium (USAN)
        D09339 Esomeprazole potassium (USAN)
        D10120 Esomeprazole strontium (USAN)
        D11114 Esomeprazole magnesium dihydrate
      A02BC06 Dexlansoprazole [DG:DG03298]
        D08903 Dexlansoprazole (INN/USAN)
        D12816 Dexlansoprazole sesquihydrate
      A02BC07 Dexrabeprazole
      A02BC08 Vonoprazan [DG:DG03104]
        D11784 Vonoprazan (USAN/INN)
        D10466 Vonoprazan fumarate (JAN/USAN)
      A02BC09 Tegoprazan
        D12246 Tegoprazan (INN)
      A02BC10 Fexuprazan
        D13012 Fexuprazan (INN)
      A02BC11 Ilaprazole
        D13013 Ilaprazole (INN)
      A02BC12 Zastaprazan
        D13240 Zastaprazan (INN)
      A02BC51 Omeprazole, combinations
      A02BC53 Lansoprazole, combinations
      A02BC54 Rabeprazole, combinations
    A02BD Combinations for eradication of Helicobacter pylori
      A02BD01 Omeprazole, amoxicillin and metronidazole
      A02BD02 Lansoprazole, tetracycline and metronidazole
      A02BD03 Lansoprazole, amoxicillin and metronidazole
        D09742 Lansoprazole, amoxicillin hydrate and metronidazole
      A02BD04 Pantoprazole, amoxicillin and clarithromycin
      A02BD05 Omeprazole, amoxicillin and clarithromycin
        D10246 Omeprazole, clarithromycin and amoxicillin
      A02BD06 Esomeprazole, amoxicillin and clarithromycin
      A02BD07 Lansoprazole, amoxicillin and clarithromycin
        D08774 Amoxicillin hydrate, clarithromycin and lansoprazole
      A02BD08 Bismuth subcitrate, tetracycline and metronidazole
        D10245 Bismuth subcitrate, tetracycline and metronidazole
      A02BD09 Lansoprazole, clarithromycin and tinidazole
      A02BD10 Lansoprazole, amoxicillin and levofloxacin
      A02BD11 Pantoprazole, amoxicillin, clarithromycin and metronidazole
      A02BD12 Rabeprazole, amoxicillin and clarithromycin
        D10519 Rabeprazole, amoxicillin and clarithromycin
      A02BD13 Rabeprazole, amoxicillin and metronidazole
        D10520 Rabeprazole, amoxicillin and metronidazole
      A02BD14 Vonoprazan, amoxicillin and clarithromycin
        D10775 Vonoprazan, amoxicillin and clarithromycin
      A02BD15 Vonoprazan, amoxicillin and metronidazole
        D10774 Vonoprazan, amoxicillin and metronidazole
      A02BD16 Omeprazole, amoxicillin and rifabutin
        D11858 Omeprazole magnesium, amoxicillin and rifabutin
      A02BD17 Vonoprazan and amoxicillin
    A02BX Other drugs for peptic ulcer and gastro-oesophageal reflux disease (GORD)
      A02BX01 Carbenoxolone [DG:DG00024]
        D07615 Carbenoxolone (INN)
        D01899 Carbenoxolone sodium (JAN/USAN)
      A02BX02 Sucralfate [DG:DG00025]
        C07314 Sucralfate
        D00446 Sucralfate (USP/INN)
      A02BX03 Pirenzepine [DG:DG00026]
        D08389 Pirenzepine (USAN/INN)
        D01297 Pirenzepine hydrochloride (USAN)
        D05276 Pirenzepine hydrochloride hydrate (JP19)
      A02BX04 Methiosulfonium chloride
        D00177 Methylmethionine sulfonium chloride (JAN)
      A02BX05 Bismuth subcitrate [DG:DG00027]
        D07587 Bismuth subcitrate
        D09739 Bismuth subcitrate potassium (USAN)
      A02BX06 Proglumide
        D01818 Proglumide (JP19/USAN/INN)
      A02BX07 Gefarnate
        D01529 Gefarnate (JP19/INN)
      A02BX08 Sulglicotide
        D08546 Sulglicotide (INN)
      A02BX09 Acetoxolone
        C17734 Acetoxolone
      A02BX10 Zolimidine
        D07075 Zolimidine (INN)
      A02BX11 Troxipide
        D01306 Troxipide (JP19/INN)
      A02BX12 Bismuth subnitrate
        D01642 Bismuth subnitrate (JP19/USP)
      A02BX13 Alginic acid [DG:DG00028]
        D02324 Alginic acid (NF)
        D03336 Sodium alginate (JAN/NF)
        D08977 Potassium alginate (NF)
      A02BX14 Rebamipide
        D01121 Rebamipide (JP19/INN)
      A02BX15 Teprenone
        D01827 Teprenone (JP19/INN)
      A02BX16 Irsogladine [DG:DG01871]
        D08087 Irsogladine (INN)
        D01658 Irsogladine maleate (JP19)
      A02BX51 Carbenoxolone, combinations excl. psycholeptics
      A02BX71 Carbenoxolone, combinations with psycholeptics
      A02BX77 Gefarnate, combinations with psycholeptics
  A02X OTHER DRUGS FOR ACID RELATED DISORDERS
A03 DRUGS FOR FUNCTIONAL GASTROINTESTINAL DISORDERS
  A03A DRUGS FOR FUNCTIONAL GASTROINTESTINAL DISORDERS
    A03AA Synthetic anticholinergics, esters with tertiary amino group
      A03AA01 Oxyphencyclimine [DG:DG00029]
        D08325 Oxyphencyclimine (INN)
        D01006 Oxyphencyclimine hydrochloride (JAN)
      A03AA03 Camylofin
        D07076 Camylofin (INN)
      A03AA04 Mebeverine [DG:DG00030]
        D08160 Mebeverine (INN)
        D04868 Mebeverine hydrochloride (USAN)
      A03AA05 Trimebutine [DG:DG00031]
        D08639 Trimebutine (INN)
        D01500 Trimebutine maleate (JP19)
      A03AA06 Rociverine
        D07078 Rociverine (INN)
      A03AA07 Dicycloverine [DG:DG00032]
        D07820 Dicycloverine (INN)
        D00717 Dicyclomine hydrochloride (JAN/USP)
      A03AA08 Dihexyverine [DG:DG00033]
        D07821 Dihexyverine (INN)
        D03824 Dihexyverine hydrochloride (USAN)
      A03AA09 Difemerine
        D07079 Difemerine (INN)
      A03AA30 Piperidolate [DG:DG00034]
        D08382 Piperidolate (INN)
        D01165 Piperidolate hydrochloride (JAN)
    A03AB Synthetic anticholinergics, quaternary ammonium compounds
      A03AB01 Benzilone
        D03088 Benzilonium bromide (USAN/INN)
      A03AB02 Glycopyrronium bromide
        D00540 Glycopyrrolate (USP)
      A03AB03 Oxyphenonium
        D06877 Oxyphenonium bromide (INN)
      A03AB04 Penthienate
        D07081 Penthienate bromide (NF XIII)
      A03AB05 Propantheline [DG:DG00035]
        C07506 Propantheline
        D00481 Propantheline bromide (JP19/USP/INN)
      A03AB06 Otilonium bromide
        D07083 Otilonium bromide (INN)
      A03AB07 Methantheline [DG:DG00036]
        C07849 Methantheline
        D00721 Methanthelinium bromide (INN)
      A03AB08 Tridihexethyl [DG:DG00037]
        C07861 Tridihexethyl
        D00723 Tridihexethyl chloride (BAN)
      A03AB09 Isopropamide [DG:DG00038]
        C07055 Isopropamide
        D01005 Isopropamide iodide (JAN/USP/INN)
      A03AB10 Hexocyclium [DG:DG00039]
        C07811 Hexocyclium
        D01003 Hexocyclium metilsulfate (INN)
      A03AB11 Poldine
        D05535 Poldine methylsulfate (USAN)
      A03AB12 Mepenzolate [DG:DG00040]
        C07818 Mepenzolate
        D00720 Mepenzolate bromide (JP19/INN)
      A03AB13 Bevonium
        D01532 Bevonium methylsulfate (JAN)
      A03AB14 Pipenzolate
        D07084 Pipenzolate bromide (INN)
      A03AB15 Diphemanil
        D06878 Diphemanil metilsulfate (INN)
      A03AB16 (2-benzhydryloxyethyl)diethyl-methylammonium iodide
      A03AB17 Tiemonium iodide
        D01201 Tiemonium iodide (JAN/INN)
      A03AB18 Prifinium bromide
        D01377 Prifinium bromide (JAN/INN)
      A03AB19 Timepidium bromide [DG:DG00041]
        C12768 Timepidium bromide
        D02535 Timepidium bromide hydrate (JP19)
      A03AB21 Fenpiverinium
        D07070 Fenpiverinium bromide (INN)
      A03AB53 Oxyphenonium, combinations
    A03AC Synthetic antispasmodics, amides with tertiary amines
      A03AC02 Dimethylaminopropionylphenothiazine
        C17619 10-(beta-Dimethylaminopropionyl)phenothiazine
      A03AC04 Nicofetamide
        C17729 Nicofetamide
      A03AC05 Tiropramide [DG:DG00042]
        D07087 Tiropramide (INN)
        D08608 Tiropramide hydrochloride (JAN)
    A03AD Papaverine and derivatives
      A03AD01 Papaverine [DG:DG00043]
        D07425 Papaverine (BAN)
        D02218 Papaverine hydrochloride (JP19/USP)
        D07439 Papaverine sulfate
      A03AD02 Drotaverine [DG:DG00044]
        D07088 Drotaverine (INN)
        D07879 Drotaverine hydrochloride
      A03AD30 Moxaverine [DG:DG00045]
        D07089 Moxaverine (INN)
        D08238 Moxaverine hydrochloride
    A03AE Serotonin receptor antagonists
      A03AE01 Alosetron [DG:DG00046]
        D07129 Alosetron (INN)
        D02829 Alosetron hydrochloride (USAN)
      A03AE03 Cilansetron [DG:DG00047]
        D03495 Cilansetron (USAN/INN)
        D03496 Cilansetron hydrochloride (USAN)
    A03AX Other drugs for functional gastrointestinal disorders
      A03AX01 Fenpiprane
        D07091 Fenpiprane (INN)
      A03AX02 Diisopromine
        D07092 Diisopromine (INN)
      A03AX03 Chlorbenzoxamine
        D07093 Chlorbenzoxamine (INN)
      A03AX04 Pinaverium
        D07094 Pinaverium bromide (INN)
      A03AX05 Fenoverine
        D07095 Fenoverine (INN)
      A03AX06 Idanpramine
        C17728 Idanpramine
      A03AX07 Proxazole [DG:DG00048]
        D05644 Proxazole (USAN/INN)
        D01650 Proxazole citrate (JAN/USAN)
      A03AX08 Alverine [DG:DG00049]
        D07440 Alverine (INN)
        D02877 Alverine citrate (USAN)
      A03AX09 Trepibutone
        D01365 Trepibutone (JP19/INN)
      A03AX10 Isometheptene
        D07097 Isometheptene mucate (USP)
      A03AX11 Caroverine
        D07098 Caroverine (INN)
      A03AX12 Phloroglucinol [DG:DG00050]
        D00152 Phloroglucinol (JAN)
        D08369 Polyphloroglucinol phosphate
      A03AX13 Silicones [DG:DG00051]
        C06263 Silicon
        D06521 Light anhydrous silicic acid (JP19)
        D06522 Silicon dioxide, colloidal (NF)
      A03AX14 Valethamate
        D01538 Valethamate bromide (JAN)
      A03AX15 Menthae piperitae aetheroleum
      A03AX30 Trimethyldiphenylpropylamine
      A03AX58 Alverine, combinations
  A03B BELLADONNA AND DERIVATIVES, PLAIN
    A03BA Belladonna alkaloids, tertiary amines
      A03BA01 Atropine [DG:DG00052]
        D00113 Atropine (USP)
        D02069 Atropine sulfate (JP19/USP)
      A03BA03 Hyoscyamine [DG:DG00053]
        D00147 Hyoscyamine (USP)
        D00719 Hyoscyamine sulfate (USP)
        D01648 Hyoscyamine methylbromide (JAN)
        D04479 Hyoscyamine hydrobromide (USP)
      A03BA04 Belladonna total alkaloids [DG:DG00054]
        D03069 Belladonna (USP)
        D03223 Belladonna leaf (USP)
        D03224 Belladonna root (JP19)
    A03BB Belladonna alkaloids, semisynthetic, quaternary ammonium compounds
      A03BB01 Butylscopolamine
        D01451 Scopolamine butylbromide (JP19)
      A03BB02 Methylatropine [DG:DG01242]
        D01077 Methylatropine nitrate (USAN)
        D03814 Atropine methylbromide (JAN)
      A03BB03 Methylscopolamine
        D01976 N-Methylscopolamine methylsulfate (JAN)
      A03BB04 Fentonium
        D07951 Fentonium bromide (INN)
      A03BB05 Cimetropium bromide
        D07099 Cimetropium bromide (JAN/INN)
      A03BB06 Homatropine methylbromide
        D02070 Homatropine methylbromide (USP)
  A03C ANTISPASMODICS IN COMBINATION WITH PSYCHOLEPTICS
    A03CA Synthetic anticholinergic agents in combination with psycholeptics
      A03CA01 Isopropamide and psycholeptics
      A03CA02 Clidinium and psycholeptics
        D10247 Chlordiazepoxide hydrochloride and clidinium bromide
      A03CA03 Oxyphencyclimine and psycholeptics
      A03CA04 Otilonium bromide and psycholeptics
      A03CA05 Glycopyrronium bromide and psycholeptics
      A03CA06 Bevonium and psycholeptics
      A03CA07 Ambutonium and psycholeptics
      A03CA08 Diphemanil and psycholeptics
      A03CA09 Pipenzolate and psycholeptics
      A03CA30 Emepronium and psycholeptics
      A03CA34 Propantheline and psycholeptics
    A03CB Belladonna and derivatives in combination with psycholeptics
      A03CB01 Methylscopolamine and psycholeptics
      A03CB02 Belladonna total alkaloids and psycholeptics
      A03CB03 Atropine and psycholeptics
      A03CB04 Homatropine methylbromide and psycholeptics
      A03CB31 Hyoscyamine and psycholeptics
    A03CC Other antispasmodics in combination with psycholeptics
  A03D ANTISPASMODICS IN COMBINATION WITH ANALGESICS
    A03DA Synthetic anticholinergic agents in combination with analgesics
      A03DA01 Tropenzilone and analgesics
      A03DA02 Pitofenone and analgesics
      A03DA03 Bevonium and analgesics
      A03DA04 Ciclonium and analgesics
      A03DA05 Camylofin and analgesics
      A03DA06 Trospium and analgesics
      A03DA07 Tiemonium iodide and analgesics
    A03DB Belladonna and derivatives in combination with analgesics
      A03DB04 Butylscopolamine and analgesics
        D10449 Ibuprofen and scopolamine butylbromide
    A03DC Other antispasmodics in combination with analgesics
  A03E ANTISPASMODICS AND ANTICHOLINERGICS IN COMBINATION WITH OTHER DRUGS
    A03EA Antispasmodics, psycholeptics and analgesics in combination
    A03ED Antispasmodics in combination with other drugs
  A03F PROPULSIVES
    A03FA Propulsives [DG:DG01763]
      A03FA01 Metoclopramide [DG:DG00055]
        D00726 Metoclopramide (JP19/INN)
        D02213 Metoclopramide hydrochloride (JAN)
        D05008 Metoclopramide hydrochloride (USP)
      A03FA02 Cisapride [DG:DG00056]
        D00274 Cisapride (USP/INN)
        D02092 Cisapride (JAN)
      A03FA03 Domperidone [DG:DG00057]
        D01745 Domperidone (JP19/USAN/INN)
        D07868 Domperidone maleate
      A03FA04 Bromopride
        D07101 Bromopride (INN)
      A03FA05 Alizapride [DG:DG00058]
        D07102 Alizapride (INN)
        D07563 Alizapride hydrochloride
      A03FA06 Clebopride [DG:DG00059]
        D03534 Clebopride (USAN)
        D01742 Clebopride malate (JP19)
      A03FA07 Itopride [DG:DG01395]
        D08094 Itopride (INN)
        D02729 Itopride hydrochloride (JAN)
      A03FA08 Cinitapride [DG:DG01520]
        D07700 Cinitapride (INN)
        D07701 Cinitapride tartrate
      A03FA09 Mosapride [DG:DG01285]
        D08236 Mosapride (INN)
        D01994 Mosapride citrate hydrate (JP19)
      A03FA10 Acotiamide
        D08838 Acotiamide hydrochloride (USAN)
A04 ANTIEMETICS AND ANTINAUSEANTS
  A04A ANTIEMETICS AND ANTINAUSEANTS
    A04AA Serotonin (5HT3) antagonists
      A04AA01 Ondansetron [DG:DG00060]
        D00456 Ondansetron (JAN/USP/INN)
        D00678 Ondansetron hydrochloride hydrate (JAN/USP)
      A04AA02 Granisetron [DG:DG00061]
        D04370 Granisetron (JAN/USAN/INN)
        D00677 Granisetron hydrochloride (JAN/USP)
      A04AA03 Tropisetron [DG:DG00062]
        D02130 Tropisetron (INN)
        D02041 Tropisetron hydrochloride (JAN)
      A04AA04 Dolasetron [DG:DG00063]
        D07867 Dolasetron (INN)
        D00725 Dolasetron mesylate (USP)
      A04AA05 Palonosetron [DG:DG00064]
        D07175 Palonosetron (INN)
        D05343 Palonosetron hydrochloride (JAN/USP)
      A04AA55 Palonosetron, combinations
        D10572 Fosnetupitant and palonosetron hydrochloride
    A04AD Other antiemetics
      A04AD01 Scopolamine [DG:DG00065]
        D00138 Scopolamine (INN)
        D02071 Scopolamine hydrobromide (USP)
      A04AD02 Cerium oxalate
        D07103 Cerium oxalate
      A04AD04 Chlorobutanol
        D01942 Chlorobutanol (JP19/NF/INN)
      A04AD05 Metopimazine
        D05010 Metopimazine (USAN/INN)
      A04AD10 Dronabinol
        D00306 Dronabinol (USP/INN)
      A04AD11 Nabilone
        D05099 Nabilone (USAN/INN)
      A04AD12 Aprepitant [DG:DG00066]
        D02968 Aprepitant (JAN/USP/INN)
        D10895 Fosaprepitant (INN)
        D06597 Fosaprepitant dimeglumine (USAN)
      A04AD13 Casopitant
        D06574 Casopitant mesylate (USAN)
      A04AD14 Rolapitant [DG:DG01868]
        D10742 Rolapitant (USAN/INN)
        D08988 Rolapitant hydrochloride (USAN)
      A04AD51 Scopolamine, combinations
      A04AD54 Chlorobutanol, combinations
A05 BILE AND LIVER THERAPY
  A05A BILE THERAPY
    A05AA Bile acids and derivatives [DG:DG01956]
      A05AA01 Chenodeoxycholic acid
        D00163 Chenodiol (USAN)
      A05AA02 Ursodeoxycholic acid
        D00734 Ursodiol (USP)
      A05AA03 Cholic acid
        D10699 Cholic acid (JAN/USAN)
      A05AA04 Obeticholic acid
        D09360 Obeticholic acid (JAN/USAN/INN)
      A05AA05 Ursodoxicoltaurine
      A05AA06 Norucholic acid
        D13241 Norucholic acid (INN)
    A05AB Preparations for biliary tract therapy
      A05AB01 Nicotinyl methylamide
    A05AX Other drugs for bile therapy
      A05AX01 Piprozolin
        D05489 Piprozolin (USAN/INN)
      A05AX02 Hymecromone
        D00170 Hymecromone (JP19/USAN/INN)
      A05AX03 Cyclobutyrol
        D07104 Cyclobutyrol (INN)
      A05AX04 Maralixibat chloride
        D10952 Maralixibat chloride (JAN/USAN/INN)
      A05AX05 Odevixibat [DG:DG03339]
        D11716 Odevixibat (USAN)
        D13092 Odevixibat hydrate (JAN)
      A05AX06 Elafibranor
        D11208 Elafibranor (USAN)
      A05AX07 Seladelpar [DG:DG02957]
        D11256 Seladelpar (USAN/INN)
        D11257 Seladelpar lysine (USAN)
      A05AX08 Linerixibat
        D11539 Linerixibat (JAN/USAN)
  A05B LIVER THERAPY, LIPOTROPICS
    A05BA Liver therapy
      A05BA01 Arginine glutamate
        D02397 Arginine glutamate (USAN)
      A05BA03 Silymarin
        D08515 Silibinin (INN)
      A05BA04 Citiolone
        D07105 Citiolone (INN)
      A05BA05 Epomediol
        C17620 Epomediol
      A05BA06 Ornithine oxoglurate
      A05BA07 Tidiacic arginine
      A05BA08 Glycyrrhizic acid
        D00157 Glycyrrhizin (JAN)
      A05BA09 Metadoxine
        D08186 Metadoxine
      A05BA10 Phospholipids
        D04267 Polyenephosphatidyl choline (JAN)
        C00157 Phosphatidylcholine
        C00344 Phosphatidylglycerol
        C00350 Phosphatidylethanolamine
        C00550 Sphingomyelin
        C01194 1-Phosphatidyl-D-myo-inositol
        C02737 Phosphatidylserine
        C05980 Cardiolipin
      A05BA11 Resmetirom
        D11602 Resmetirom (USAN/INN)
  A05C DRUGS FOR BILE THERAPY AND LIPOTROPICS IN COMBINATION
A06 DRUGS FOR CONSTIPATION
  A06A DRUGS FOR CONSTIPATION
    A06AA Softeners, emollients
      A06AA01 Liquid paraffin [DG:DG00067]
        D05042 Mineral oil (USP)
        D05043 Light liquid paraffin (JP19)
      A06AA02 Docusate sodium
        D00305 Docusate sodium (USP)
      A06AA51 Liquid paraffin, combinations
    A06AB Contact laxatives
      A06AB01 Oxyphenisatine [DG:DG00068]
        D08326 Oxyphenisatine (INN)
        D05320 Oxyphenisatin acetate (USAN)
      A06AB02 Bisacodyl [DG:DG00069]
        D00245 Bisacodyl (JP19/USP/INN)
        D03129 Bisacodyl tannex (USAN)
      A06AB03 Dantron
        D07107 Dantron (INN)
      A06AB04 Phenolphthalein [DG:DG00070]
        D05456 Phenolphthalein (INN)
        D06516 Phenolphthalein, yellow
      A06AB05 Castor oil [DG:DG00071]
        D06462 Castor oil (JP19/USP)
        D03418 Aromatic castor oil (JP19)
      A06AB06 Senna glycosides
        D02171 Sennosides (USP)
      A06AB07 Cascara
        D04396 Cascara sagrada (USP)
      A06AB08 Sodium picosulfate [DG:DG00072]
        C13072 Sodium picosulfate
        D01612 Sodium picosulfate hydrate (JP19)
      A06AB09 Bisoxatin [DG:DG00073]
        D07531 Bisoxatin (INN)
        D01191 Bisoxatin acetate (JAN/USAN)
      A06AB20 Contact laxatives in combination
      A06AB30 Contact laxatives in combination with belladonna alkaloids
      A06AB52 Bisacodyl, combinations
      A06AB53 Dantron, combinations
      A06AB56 Senna glycosides, combinations
      A06AB57 Cascara, combinations
      A06AB58 Sodium picosulfate, combinations
        D10793 Sodium picosulfate hydrate, magnesium oxide and citric acid, anhydrous
    A06AC Bulk-forming laxatives
      A06AC01 Ispaghula (psylla seeds)
        D05525 Plantago seed (JP19/USP)
      A06AC02 Ethulose
      A06AC03 Sterculia
        D12017 Sterculia seed
      A06AC05 Linseed
        D12016 Linum usitatissimum seed
      A06AC06 Methylcellulose
        D04996 Methylcellulose (JP19/USP/INN)
      A06AC07 Triticum (wheat fibre)
      A06AC08 Polycarbophil calcium
        D03306 Calcium polycarbophil (USP)
      A06AC51 Ispaghula, combinations
      A06AC53 Sterculia, combinations
      A06AC55 Linseed, combinations
    A06AD Osmotically acting laxatives
      A06AD01 Magnesium carbonate
        D01446 Magnesium carbonate (JP19/USP)
      A06AD02 Magnesium oxide
        D01167 Magnesium oxide (JP19/USP)
      A06AD03 Magnesium peroxide
        C17732 Magnesium peroxide
      A06AD04 Magnesium sulfate
        D01108 Magnesium sulfate (USP)
      A06AD10 Mineral salts in combination
      A06AD11 Lactulose
        D00352 Lactulose (JP19/USP/INN)
      A06AD12 Lactitol [DG:DG00074]
        D08266 Lactitol (NF/INN)
        D02039 Lactitol hydrate (JAN)
      A06AD13 Sodium sulfate [DG:DG00075]
        D01732 Anhydous sodium sulfate (JP19)
        D05877 Sodium sulfate (USP)
      A06AD14 Pentaerithrityl
        D01721 Pentaerythritol tetranitrate (JAN)
      A06AD15 Macrogol [DG:DG00076]
        D03370 Polyethylene glycol 3350 (USP)
        D06418 Macrogol ointment (JP19)
        D06419 Macrogol 400 (JP19)
        D06420 Macrogol 1500 (JP19)
        D06421 Macrogol 4000 (JP19)
        D06423 Macrogol 20000 (JP19)
        D01542 Polyoxyl 8 stearate (USAN)
        D06451 Lauromacrogol (JP19)
      A06AD16 Mannitol
        D00062 Mannitol (USP)
      A06AD17 Sodium phosphate [DG:DG00077]
        D06389 Dibasic sodium phosphate hydrate (JP19)
        D05869 Sodium phosphate, dibasic (USP)
        D09000 Sodium phosphate, tribasic (NF)
      A06AD18 Sorbitol
        D00096 Sorbitol solution (USP)
      A06AD19 Magnesium citrate
        D03265 Magnesium citrate (JAN/USP)
      A06AD21 Sodium tartrate
        D07108 Sodium tartrate (NF)
      A06AD61 Lactulose, combinations
      A06AD65 Macrogol, combinations
    A06AG Enemas
      A06AG01 Sodium phosphate [DG:DG00077]
        D06389 Dibasic sodium phosphate hydrate (JP19)
        D05869 Sodium phosphate, dibasic (USP)
        D09000 Sodium phosphate, tribasic (NF)
      A06AG02 Bisacodyl [DG:DG00069]
        D00245 Bisacodyl (JP19/USP/INN)
        D03129 Bisacodyl tannex (USAN)
      A06AG03 Dantron, incl. combinations
      A06AG04 Glycerol
        D00028 Glycerin (JP19/USP)
      A06AG06 Oil
      A06AG07 Sorbitol
        D00096 Sorbitol solution (USP)
      A06AG10 Docusate sodium, incl. combinations
        D10248 Docusate sodium and sennosides
      A06AG11 Sodium lauryl sulfoacetate, incl. combinations
      A06AG20 Combinations
    A06AH Peripheral opioid receptor antagonists
      A06AH01 Methylnaltrexone bromide
        D06618 Methylnaltrexone bromide (JAN/USAN)
      A06AH02 Alvimopan
        D02878 Alvimopan (USAN)
      A06AH03 Naloxegol [DG:DG00078]
        D10479 Naloxegol (USAN/INN)
        D10375 Naloxegol oxalate (USAN)
      A06AH04 Naloxone [DG:DG01155]
        D08249 Naloxone (INN)
        D01340 Naloxone hydrochloride (JP19/USP)
        D11620 Naloxone hydrochloride dihydrate
      A06AH05 Naldemedine [DG:DG01342]
        D10188 Naldemedine (USAN/INN)
        D10478 Naldemedine tosylate (JAN/USAN)
    A06AX Other drugs for constipation
      A06AX01 Glycerol
        D00028 Glycerin (JP19/USP)
      A06AX02 Carbon dioxide producing drugs
      A06AX03 Lubiprostone
        D04790 Lubiprostone (JAN/USAN/INN)
      A06AX04 Linaclotide [DG:DG00079]
        D09355 Linaclotide (JAN/USAN)
        D06612 Linaclotide acetate (USAN)
      A06AX05 Prucalopride [DG:DG00080]
        D09205 Prucalopride (USAN/INN)
        D10152 Prucalopride succinate (USAN)
      A06AX06 Tegaserod [DG:DG00081]
        D06056 Tegaserod (USAN/INN)
        D02730 Tegaserod maleate (USAN)
      A06AX07 Plecanatide
        D09948 Plecanatide (USAN/INN)
      A06AX08 Tenapanor [DG:DG03072]
        D11652 Tenapanor (USAN/INN)
        D11653 Tenapanor hydrochloride (JAN/USAN)
      A06AX09 Elobixibat [DG:DG01924]
        D10796 Elobixibat (USAN/INN)
        D10795 Elobixibat hydrate (JAN)
A07 ANTIDIARRHEALS, INTESTINAL ANTIINFLAMMATORY/ANTIINFECTIVE AGENTS
  A07A INTESTINAL ANTIINFECTIVES
    A07AA Antibiotics
      A07AA01 Neomycin [DG:DG00003]
        D08260 Neomycin (INN)
        D01618 Neomycin sulfate (USP)
        D05141 Neomycin palmitate (USAN)
        D05142 Neomycin undecylenate (USAN)
      A07AA02 Nystatin
        D00202 Nystatin (JP19/USP/INN)
      A07AA03 Natamycin
        D00884 Natamycin (USP/INN)
      A07AA04 Streptomycin [DG:DG00082]
        D08531 Streptomycin (INN)
        D01350 Streptomycin sulfate (JP19/USP)
      A07AA05 Polymyxin B [DG:DG00083]
        D08401 Polymyxin B (INN)
        D01066 Polymyxin B sulfate (USP/INN)
      A07AA06 Paromomycin [DG:DG00084]
        D07467 Paromomycin (INN)
        D00868 Paromomycin sulfate (JAN/USP)
      A07AA07 Amphotericin B
        D00203 Amphotericin B (JP19/USP/INN)
      A07AA08 Kanamycin [DG:DG00085]
        C00304 Kanamycin
        D00866 Kanamycin sulfate (USP)
        D03262 Kanamycin sulfate (JP19)
      A07AA09 Vancomycin [DG:DG00086]
        D00212 Vancomycin (USP)
        D00926 Vancomycin hydrochloride (JP19/USP)
      A07AA10 Colistin [DG:DG00087]
        D07746 Colistin (INN)
        D02049 Colistimethate sodium (USP)
        D02138 Colistin sulfate (JP19/USP)
      A07AA11 Rifaximin
        D02554 Rifaximin (JAN/USAN/INN)
      A07AA12 Fidaxomicin
        D09394 Fidaxomicin (JAN/USAN)
      A07AA13 Rifamycin [DG:DG00640]
        D02549 Rifamycin (USAN/INN)
        D08480 Rifamycin sodium (USAN)
      A07AA51 Neomycin, combinations
      A07AA54 Streptomycin, combinations
    A07AB Sulfonamides
      A07AB02 Phthalylsulfathiazole
        D02440 Phthalylsulfathiazole (INN)
      A07AB03 Sulfaguanidine
        D02437 Sulfaguanidine (INN)
      A07AB04 Succinylsulfathiazole [DG:DG00088]
        D07060 Succinylsulfathiazole (INN)
        D02447 Succinylsulfathiazole
    A07AC Imidazole derivatives
      A07AC01 Miconazole [DG:DG00004]
        D00416 Miconazole (JP19/USP/INN)
        D00882 Miconazole nitrate (JP19/USP)
    A07AX Other intestinal antiinfectives
      A07AX01 Broxyquinoline
        D07109 Broxyquinoline (INN)
      A07AX02 Acetarsol
        D07110 Acetarsol (INN)
      A07AX03 Nifuroxazide
        D07111 Nifuroxazide (INN)
      A07AX04 Nifurzide
        D07251 Nifurzide (INN)
  A07B INTESTINAL ADSORBENTS
    A07BA Charcoal preparations
      A07BA01 Medicinal charcoal
        D03251 Charcoal, activated (USP)
      A07BA51 Medicinal charcoal, combinations
    A07BB Bismuth preparations
    A07BC Other intestinal adsorbents
      A07BC01 Pectin
        D02316 Pectin (USP)
      A07BC02 Kaolin
        D03244 Kaolin (JP19/USP)
      A07BC03 Crospovidone
        D03609 Crospovidone (JP19/NF)
      A07BC04 Attapulgite [DG:DG00089]
        D07584 Attapulgite (DCF)
        D03045 Attapulgite, activated (USP)
      A07BC05 Diosmectite
      A07BC30 Combinations
      A07BC54 Attapulgite, combinations
  A07C ELECTROLYTES WITH CARBOHYDRATES
    A07CA Oral rehydration salt formulations
  A07D ANTIPROPULSIVES
    A07DA Antipropulsives
      A07DA01 Diphenoxylate [DG:DG00090]
        D07861 Diphenoxylate (INN)
        D03860 Diphenoxylate hydrochloride (USP)
      A07DA02 Opium [DG:DG00091]
        D03444 Opium (USP)
        D06499 Opium tincture (JP19)
      A07DA03 Loperamide [DG:DG00092]
        D08144 Loperamide (INN)
        D00729 Loperamide hydrochloride (JAN/USP)
      A07DA04 Difenoxin [DG:DG03054]
        D03809 Difenoxin (USAN/INN)
        D11583 Difenoxin hydrochloride
      A07DA05 Loperamide oxide [DG:DG00092]
        D07113 Loperamide oxide (INN)
      A07DA06 Eluxadoline
        D10403 Eluxadoline (USAN/INN)
      A07DA52 Morphine, combinations
      A07DA53 Loperamide, combinations
  A07E INTESTINAL ANTIINFLAMMATORY AGENTS
    A07EA Corticosteroids acting locally
      A07EA01 Prednisolone [DG:DG00093]
        D00472 Prednisolone (JP19/USP/INN)
        D00980 Prednisolone acetate (JP19/USP/INN)
        D00981 Prednisolone sodium phosphate (JP19/USP)
        D00982 Prednisolone tebutate (JAN/USP)
        D01239 Prednisolone sodium succinate (JP19/USP)
        D01998 Prednisolone farnesylate (JAN)
        D02156 Prednisolone hemisuccinate (USP)
        D03301 Prednisolone valerate acetate (JAN)
        D08412 Prednisolone pivalate
        D08413 Prednisolone sodium metazoate (USAN)
        D08414 Prednisolone 21-(sodium tetrahydrophthalate)
        D08415 Prednisolone steaglate (BAN)
      A07EA02 Hydrocortisone [DG:DG00012]
        D00088 Hydrocortisone (JP19/USP/INN)
        D00165 Hydrocortisone acetate (JP19/USP)
        D00976 Hydrocortisone cypionate
        D00977 Hydrocortisone sodium phosphate (JP19/USP)
        D00978 Hydrocortisone sodium succinate (JP19/USP)
        D01442 Hydrocortisone succinate (JP19)
        D01619 Hydrocortisone butyrate (JP19/USP)
        D01886 Hydrocortisone probutate (USAN)
        D02288 Hydrocortisone valerate (USP)
        D04467 Hydrocortisone hemisuccinate (USP)
        D06876 Hydrocortisone aceponate (INN)
        D09796 Hydrocortisone caproate (JAN)
      A07EA03 Prednisone [DG:DG00094]
        C07370 Prednisone
        D00473 Prednisone (USP)
        D08416 Prednisone acetate
      A07EA04 Betamethasone [DG:DG00095]
        D00244 Betamethasone (JP19/USP/INN)
        D00972 Betamethasone sodium phosphate (JP19/USP)
        D01357 Betamethasone valerate (JP19/USP)
        D01402 Betamethasone acetate (JAN/USP)
        D01637 Betamethasone dipropionate (JP19/USP)
        D02032 Betamethasone butyrate propionate (JAN)
        D02286 Betamethasone benzoate (USP)
      A07EA05 Tixocortol [DG:DG00096]
        D08610 Tixocortol (INN)
        D06171 Tixocortol pivalate (USAN)
      A07EA06 Budesonide
        D00246 Budesonide (JP19/USP/INN)
      A07EA07 Beclometasone [DG:DG00097]
        D07495 Beclometasone (INN)
        D00689 Beclomethasone dipropionate (USP)
